Reaction: CMP + 1-alkyl 2-acylglycerol 3-phosphoethanolamine + H2O = CDP-ethanolamine + 1-O-alkyl-2-acyl-sn-glycerol
Not balanced or not checked.

The same reaction in each source database:
- BiGG: CMP C9H12N3O8P + H2O H2O + 1-alkyl 2-acylglycerol 3-phosphoethanolamine = H+ + CDPethanolamine C11H19N4O11P2 + 1-alkyl 2-acylglycerol

Names: Alkyl acylglycerol phosphoethanolamine transferase

Source identifiers: BiGG AGLPET
MetaNetX MNXR95535
